MNXR203459: reaction in the MetaNetX namespace

Reaction: 5'-deoxyadenosine + (2R,3R,5S,6R)-6-(methyl)-2-(S-pantetheinyl)-carbapenam-3-carboxylate + cob(III)alamin + L-methionine = S-adenosyl-L-methionine + (2R,3R,5S)-2-(S-pantetheinyl)-carbapenam-3-carboxylate + Methylcobalamin
Mass and charge balanced.
Compounds:
- 5'-deoxyadenosine (MNXM1103313; chebi:17319), C10H13N5O3, charge 0, SMILES C[C@H]1O[C@@H](N2C=NC3=C2N=CN=C3N)[C@H](O)[C@@H]1O
- (2R,3R,5S,6R)-6-(methyl)-2-(S-pantetheinyl)-carbapenam-3-carboxylate (MNXM1411115; chebi:230521), C19H30N3O7S, charge -1, SMILES C[C@H]1C(=O)N2[C@H](C(=O)[O-])[C@H](SCCNC(=O)CCNC(=O)[C@H](O)C(C)(C)CO)C[C@@H]12
- cob(III)alamin (MNXM736798; seedM:cpd31979), C62H87CoN13O14P, charge 0, SMILES CC1=C(C)C=C2C(=C1)N1C=[N+]2[C@H]2O[C@H](CO)[C@@H](OP(=O)([O-])O[C@H](C)CNC(=O)CC[C@@]3(C)C4=C(C)C5=[N+]6C(=CC7=C(CCC(N)=O)[C@](C)(CC(N)=O)C8=C(C)C9=[N+]%10[C@@](C)([C@@H]([C@@H]3CC(N)=O)N4[Co-2]16%10N78)[C@@](C)(CC(N)=O)[C@@H]9CCC(N)=O)C(C)(C)[C@@H]5CCC(N)=O)[C@H]2O
- L-methionine (MNXM738804; chebi:57844), C5H11NO2S, charge 0, SMILES CSCC[C@H]([NH3+])C(=O)[O-]
- S-adenosyl-L-methionine (MNXM1363767; chebi:59789), C15H23N6O5S, charge 1, SMILES C[S+](CC[C@H]([NH3+])C(=O)[O-])C[C@H]1O[C@@H](N2C=NC3=C2N=CN=C3N)[C@H](O)[C@@H]1O
- (2R,3R,5S)-2-(S-pantetheinyl)-carbapenam-3-carboxylate (MNXM1411114; chebi:230520), C18H28N3O7S, charge -1, SMILES CC(C)(CO)[C@@H](O)C(=O)NCCC(=O)NCCS[C@@H]1C[C@H]2CC(=O)N2[C@@H]1C(=O)[O-]
- Methylcobalamin (MNXM727391; seedM:cpd12878), C63H90CoN13O14P, charge -1, SMILES CC1=C(C)C=C2C(=C1)N1C=[N+]2[C@H]2O[C@H](CO)[C@@H](OP(=O)([O-])O[C@H](C)CNC(=O)CC[C@@]3(C)C4=C(C)C5=[N+]6C(=CC7=C(CCC(N)=O)[C@](C)(CC(N)=O)C8=C(C)C9=[N+]%10[C@@](C)([C@@H]([C@@H]3CC(N)=O)N4[Co-3]16%10(C)N78)[C@@](C)(CC(N)=O)[C@@H]9CCC(N)=O)C(C)(C)[C@@H]5CCC(N)=O)[C@H]2O

The same reaction in each source database:
- Rhea 81907: (2R,3R,5R)-2-(S-pantetheinyl)-carbapenam-3-carboxylate + methylcob(III)alamin + S-adenosyl-L-methionine = (2R,3R,5S,6R)-6-(methyl)-2-(S-pantetheinyl)-carbapenam-3-carboxylate + cob(III)alamin + 5'-deoxyadenosine + L-methionine
